Gamma-glutamyl phosphate reductase (PRO2, YOR323C, UniProt P54885); also called GPR, Glutamate-5-semialdehyde dehydrogenase, GSA dehydrogenase, Glutamyl-gamma-semialdehyde dehydrogenase

Organism: Saccharomyces cerevisiae S288C
EC: 1.2.1.41
General function: Involved in oxidoreductase activity
Specific function: Catalyzes the NADPH dependent reduction of L-gamma- glutamyl 5-phosphate into L-glutamate 5-semialdehyde and phosphate. The product spontaneously undergoes cyclization to form 1-pyrroline-5-carboxylate

Pathways:
Proline Metabolism (PW002365); Arginine and proline metabolism (ec00330)

Reactions:
L-Glutamic acid 5-phosphate + hydron + NADPH => l-Glutamic-gamma-semialdehyde + NADP + phosphate
L-Glutamic acid 5-phosphate + NADPH + hydron => NADP + phosphate + l-Glutamic-gamma-semialdehyde
NADH + L-Glutamic acid 5-phosphate + hydron => NAD + phosphate + l-Glutamic-gamma-semialdehyde

Metabolites:
NAD; NADH; L-Glutamic acid 5-phosphate; NAD(+); NADPH; NADP; hydron; phosphate; l-Glutamic-gamma-semialdehyde

Gene Ontology:
Function: catalytic activity; glutamate-5-semialdehyde dehydrogenase activity; binding; nucleotide binding; oxidoreductase activity; NADP or NADPH binding; oxidoreductase activity, acting on the aldehyde or oxo group of donors; oxidoreductase activity, acting on the aldehyde or oxo group of donors, NAD or NADP as acceptor
Process: proline metabolic process; proline biosynthetic process; metabolic process; cellular metabolic process; cellular amino acid and derivative metabolic process; cellular amino acid metabolic process; glutamine family amino acid metabolic process; oxidation reduction

References:
PMID 8896266, PMID 9169874, PMID 17322287, PMID 14562106